STING Signaling and Sterile Inflammation
STING Signaling and Sterile Inflammation. Isabelle Couillin, et al. Front Immunol. 2021;12:753789. PMC8517477, F2

Proposed mechanism for self-DNA access to the cytoplasm. Mitochondrial stress-induced membrane permeability with mitochondrial DNA (mtDNA) leakage and chromosomal instability/senescence lead to micronucleus formation from incomplete segregation of chromatin and micronucleus rupture induces cytosolic nuclear DNA (nDNA). Multiples pathways lead to self-DNA internalization within endosomal structures and we believe that endosomal pathway perturbation leads to cytosolic delivery of DNA and cGAS/STING pathway activation. Apoptotic bodies engulfment may enable self-DNA delivery in the cytoplasm. The antimicrobial peptide LL37 and IL-26 bind to genomic DNA and induce its translocation within endosomes and/or in the cytoplasm. CXCL4- and CXCL10-DNA complexes as well as cell surface receptors FcγRIIa or receptor for advanced glycation end products (RAGE) bind to IgG- or HMGB1-bound DNA, respectively, and may lead to cGAS activation upon cytosolic DNA release. DNA-containing exosomes constitute another source of cGAS activation. Finally, cGAMP enters the cell from neighboring ones through gap junctions to directly activate STING.

Automatic matches of the figure's words to Homo sapiens gene names (unchecked): HMGB1, CGAS, CXCL10
